Candidate Homo sapiens genes, from OCR of the figure and alias matching: APOA1, ALB, APOA2, APOE, CLU

Caption: Emerging roles of high density lipoprotein (HDL) in cancer and cancer therapy associated cardiotoxicity from preclinical studies. HDL induces cardioprotective effects in cardiomyocytes via SR-B1 receptor and activation of PI3K-Akt pathway as well as via S1P2 receptor leading activation of STAT3-JAK-ERK1/2 pathway (, ). rHDL used as a drug delivery system may allow for targeted delivery to at least some types of tumors, sparing cardiomyocytes (, ). Furthermore, the major apoliprotein of HDL (ApoA1) directly attenuates tumor growth and metastasis in preclinical models (). These pathways are not necessarily muatually exclusive.
Paper: High Density Lipoprotein and Its Precursor Protein Apolipoprotein A1 as Potential Therapeutics to Prevent Anthracycline Associated Cardiotoxicity. George E. G. Kluck, et al. Front Cardiovasc Med. 2020;7:65. PMC7198830, F4
Pathway figure: Emerging roles of high density lipoprotein (HDL) in cancer and cancer therapy associated cardiotoxicity from preclinical studies
